Type: protein
Organism: Homo sapiens

Targets:
- [this protein] up-regulates Actin_cytoskeleton_reorganization (phenotype) (indirect). PMID 23977024
- [this protein] up-regulates Proliferation (phenotype) (indirect). PMID 23977024
- [this protein] up-regulates the activity of mTORC1 (complex) (indirect). PMID 33240423

Regulator: TBCK
Identifier: Q8TEA7
Protein name: TBC domain-containing protein kinase-like protein